One subsystem of Rienksma2014 - Genome-scale constraint-based metabolic model of M.tuberculosis (BioModels MODEL1411110000), a genome-scale metabolic model of Mycobacterium tuberculosis: 10 reactions and 12 genes.

reaction | equation | compartment | EC | gene rule | PMID
R01717 | Chorismate ⇌ Isochorismate | cytoplasm | 5.4.4.2 | Rv3215 or Rv2386c | -
R06602 | Isochorismate → Pyruvate + Salicylate | cytoplasm | 4.2.99.21 | Rv2386c | -
MBTA2 | H+ + NADH + Acetoacetate + L-Threonine + Salicylate + N6-Hydroxy-L-lysine + N6-Hydroxy-L-lysine coupled to octadecanoyl group → 6 H2O + NAD+ + Mycobactin with octadecanoyl group | cytoplasm | - | Rv2384 and Rv2383c and Rv2382c and Rv2381c and Rv2380c and Rv2379c and Rv2377c | -
MBTA3 | H+ + NADH + Acetoacetate + L-Threonine + Salicylate + N6-Hydroxy-L-lysine + N6-Hydroxy-L-lysine coupled to malonyl group → 6 H2O + NAD+ + Mycobactin with malonyl group | cytoplasm | - | Rv2384 and Rv2383c and Rv2382c and Rv2381c and Rv2380c and Rv2379c and Rv2377c | -
MBTA1 | H+ + NADH + Acetoacetate + L-Threonine + Salicylate + N6-Hydroxy-L-lysine coupled to octadecenoyl group + N6-Hydroxy-L-lysine → 6 H2O + NAD+ + Mycobactin with octadecenoyl group | cytoplasm | - | Rv2384 and Rv2383c and Rv2382c and Rv2381c and Rv2380c and Rv2379c and Rv2377c | -
MBTN | FAD + Octadecanoyl-[acyl-carrier protein] → (2E)-Octadecenoyl-[acp] + FADH2 | cytoplasm | - | Rv1346 | -
MBTK1 | N6-Hydroxy-L-lysine + (2E)-Octadecenoyl-[acp] → Acyl-carrier protein + N6-Hydroxy-L-lysine coupled to octadecenoyl group | cytoplasm | - | Rv1347c | -
R00448 | H+ + NADPH + Oxygen + L-Lysine ⇌ H2O + NADP+ + N6-Hydroxy-L-lysine | cytoplasm | 1.14.13.59 | Rv2378c | -
MBTK2 | Octadecanoyl-[acyl-carrier protein] + N6-Hydroxy-L-lysine → Acyl-carrier protein + N6-Hydroxy-L-lysine coupled to octadecanoyl group | cytoplasm | - | Rv1347c | -
MBTK3 | Malonyl-[acyl-carrier protein] + N6-Hydroxy-L-lysine → Acyl-carrier protein + N6-Hydroxy-L-lysine coupled to malonyl group | cytoplasm | - | Rv1347c | -

Genes: Rv2384, Rv2383c, Rv2382c, Rv2381c, Rv2380c, Rv2379c, Rv2377c, Rv1347c, Rv3215, Rv2386c, Rv1346, Rv2378c

Subsystem: Mycobactin biosynthesis